IRF1 regulon (part 2 of 3)
Candida albicans SC5314, YEASTRACT+

Systematic name: C2_08890W_A
Product: uncharacterized protein
Targets: 5027 genes: 0 with DNA binding evidence, 5027 with expression evidence, 0 with both
Sign: positive means that the factor raises the gene's expression

C6_02410W_A, C6_02480W_A, C6_02490C_A, C6_02530C_A, C6_02580W_A, C6_02620C_A, C6_02640C_A, C6_02660C_A, C6_02680W_A, C6_02720C_A, C6_02760W_A, C6_02940C_A, C6_02950C_A, C6_02990W_A, C6_03050C_A, C6_03150C_A, C6_03280W_A, C6_03330C_A, C6_03360C_A, C6_03370W_A, C6_03420W_A, C6_03470W_A, C6_03520C_A, C6_03530C_A, C6_03540W_A,
C6_03570W_A, CCZ1, C6_03590C_A, C6_03620C_A, C6_03800C_A, C6_03820C_A, C6_03880W_A, C6_03990C_A, C6_04100W_A, C6_04110W_A, C6_04150W_A, C6_04190C_A, C6_04280W_A, C6_04340W_A, C6_04410C_A, C6_04420W_A, C6_04480C_A, C6_04550C_A, C6_04650W_A, C7_00060C_A, C7_00120W_A, C7_00130W_A, C7_00150W_A, C7_00190W_A, C7_00260C_A,
C7_00420C_A, C7_00460W_A, C7_00580C_A, INP52, C7_00760C_A, C7_00770W_A, C7_00790W_A, GDA100, C7_00880C_A, C7_00920C_A, KEX1, C7_01050W_A, C7_01060W_A, MSC3, C7_01100C_A, C7_01150W_A, C7_01320W_A, C7_01390W_A, C7_01500W_A, COE2, C7_01670W_A, C7_01690W_A, C7_01700W_A, C7_01710W_A, C7_01740C_A,
MCP1, C7_01930C_A, C7_01940C_A, C7_02010C_A, C7_02080W_A, C7_02140W_A, C7_02170C_A, C7_02190W_A, C7_02220C_A, C7_02260W_A, C7_02280W_A, C7_02290W_A, C7_02310C_A, C7_02360W_A, C7_02370W_A, C7_02470C_A, LSM4, C7_02530C_A, C7_02630W_A, C7_02670W_A, C7_02850W_A, C7_03030W_A, C7_03040W_A, C7_03150W_A, C7_03160W_A,
C7_03230C_A, C7_03240W_A, C7_03260C_A, C7_03280C_A, C7_03310W_A, C7_03350C_A, C7_03370C_A, C7_03470W_A, C7_03480W_A, C7_03580C_A, C7_03650W_A, C7_03690W_A, C7_03730C_A, C7_03780C_A, C7_03820C_A, C7_03830C_A, C7_03840W_A, C7_03860W_A, C7_04070C_A, ENV7, C7_04120W_A, C7_04210C_A, C7_04280C_A, C7_04310C_A, C7_04320W_A,
CAG1, CAK1, CAN1, CAP1, CAT1, CAT2, CAT8, CCE1, CCH1, CCN1, CCP1, CCS1, CDA2, CDC15, CDC21, CDC27, CDG1, CDH1, CDR3, CDR4, CDS1, CEK1, CFL1, CFL11, CFL4,
CFL5, CGR1, CHA1, CHK1, CHO1, CHT4, CIRT4B, CIS2, CKS1, CLC1, CMD1, CMK1, CMK2, CM_00230W, CM_00240W, CM_00250W, COB, COF1, COG4, COI1, COX1, COX17, COX2, COX7, CPY1,
CRC1, CRG1, CRH11, CRP1, CR_00090C_A, CR_00110W_A, CR_00130C_A, CR_00160C_A, CR_00220W_A, CR_00290W_A, CR_00380W_A, CR_00420W_A, CR_00530W_A, VHR1, CR_00660W_A, CR_00910W_A, CR_00990W_A, CR_01080W_A, CR_01090W_A, CR_01170W_A, CR_01180W_A, CR_01260W_A, CR_01280C_A, CR_01340W_A, CR_01630C_A,
ACU1, CR_01720W_A, CR_01770C_A, CR_01810C_A, CR_02260C_A, CR_02300C_A, CR_02320W_A, CR_02380C_A, CR_02430C_A, CR_02460W_A, CR_02510W_A, CR_02570C_A, CR_02630C_A, CR_02690W_A, CR_02800C_A, CR_02880W_A, CR_02960W_A, CR_03000C_A, CR_03130W_A, CR_03220C_A, CR_03470W_A, CR_03510W_A, CR_03520C_A, CR_03560W_A, CR_03600C_A,
CR_03620C_A, CR_03690W_A, CR_03710C_A, CR_03730C_A, CR_03740C_A, CR_03960C_A, CR_04220C_A, CR_04350C_A, CR_04410W_A, CR_04460C_A, CR_04490C_A, CR_04680C_A, CR_04730W_A, CR_04760C_A, CR_04770C_A, CR_04850C_A, CR_04860C_A, CR_04870C_A, CR_04880W_A, CR_05010W_A, CR_05030W_A, CR_05310W_A, CR_05370W_A, CR_05640C_A, CR_05680C_A,
CR_05710C_A, CR_05750W_A, CR_05770W_A, CR_05860W_A, CR_06020W_A, CR_06030C_A, CR_06060W_A, CR_06170W_A, CR_06250W_A, CR_06260W_A, CR_06270W_A, CR_06290C_A, CR_06310W_A, CR_06380C_A, CR_06430W_A, HRD1, CR_06500C_A, CR_06510W_A, CR_06550C_A, YBH3, CR_06570C_A, CR_06580W_A, CR_06620W_A, ICE2, CR_06650C_A,
CR_06690C_A, CR_06770C_A, CR_06780W_A, CR_06820W_A, CR_06870C_A, ORC5, CR_06980W_A, CR_07110C_A, CR_07140C_A, CR_07160C_A, CR_07350W_A, CR_07460C_A, CR_07470W_A, CR_07480W_A, CR_07500W_A, CR_07570W_A, CR_07640C_A, CR_07700W_A, CR_07830C_A, CR_07840C_A, CR_07940W_A, CR_08170C_A, CR_08300C_A, CR_08450C_A, CR_08650C_A,
CR_08670C_A, CR_08920W_A, SLP3, CR_09010C_A, CR_09040W_A, CR_09060W_A, CR_09070C_A, CR_09090C_A, CR_09100C_A, CR_09140C_A, CR_09150W_A, CR_09190C_A, CR_09350C_A, CR_09460C_A, CR_09490W_A, CR_09500C_A, CR_09510C_A, CR_09530C_A, CR_09560C_A, CR_09570W_A, CR_09580C_A, CR_09590W_A, CR_09610C_A, CR_09670C_A, CR_09700W_A,
CR_09750C_A, CR_09840C_A, CR_10020C_A, CR_10190C_A, CR_10200W_A, CR_10230W_A, CR_10310W_A, CR_10610C_A, CSE4, CSO99, CSP37, CST5, CTM1, CTN3, CUE5, CUP1, CWH41, CYB2, CZF1, DAC1, DAG7, DAL4, DAL7, DAL8, DAL9,
DAO1, DAO2, DAP1, DCG1, DDR48, DFG10, DFG5, DIE2, DLD1, DLD2, DNM1, DOG1, DOS2, DOT5, DPM1, DPP1, DPP3, DSE1, DSL1, DUR1,2, DUR3, DUR35, EAP1, EBP1, EBP7,
ECI1, ECM15, ECM18, ECM25, ECM331, ECM4, ECM42, EHD3, END3, ERD1, ERG20, ERG28, ERG7, ERG9, ERV29, ERV46, EXO70, EXO84, FAA2, FAA2-1, FAA21, FAR1, FAT1, FAV2, FBA1,
FBP1, FDH3, FET99, FGR13, FGR17, FGR22, FGR27, FGR28, FGR34, FGR38, FGR41, FGR43, FGR46, FGR51, FGR6-1, FGR6-10, FGR6-3, FGR6-4, FIG1, FMA1, FMO2, FMP45, FOX3, FRE3, FRP1,
FRP2, FTH1, FTR1, FUR4, FUS1, GAD1, GAT1, GCA2, GCY1, GDB1, GDH2, GDI1, GEA2, GIG1, GLC3, GLG2, GLK1, GLK4, GLN3, GLO2, GLX3, GNP1, GOR1, GPA2, GPD2,
GPH1, GPI1, GPX1, GPX3, GRE2, GRE3, GRP2, GSG1, GST2, GST3, GTT1, GTT11, GTT12, GUP1, GYP7, GYP8, HAL21, HAL22, HBR2, HEM13, HEM14, HEX1, HGC1, HGT10, HGT18,
HGT20, HGT3, HGT5, HGT8, HHT1, HMS1, HMX1, HNT1, HNT2, HOL2, HOS1, HPA2, HPD1, HRK1, HRQ2, HRT2, HSM3, HSP104, HSP12, HST6, HXK1, HYR3, IAH1, ICL1, IDP2,
IFA21, IFA4, IFD3, IFD6, IFE1, IFF11, IFF4, IFF6, IFF8, IFG3, IFK2, IFU5, IHD2, IMG2, IML2, INN1, INO4, IPK1, IRE1, IRS4, ISN1, IST1, IST2, ITS1, ITS2,
JAB1, JEM1, JEN1, KAR5, KIN2, KNS1, KTR4, LAP4, LAP41, LDG3, LEM3, LEU2, LEU42, LIG4, LIP4, LIP8, LPG20, LRO1, LSP1, LYP1, LYS1, LYS14, LYS143, LYS144, LYS5,
LYS9, MAK32, MAL2, MCA1, MCR1, MDH1, MDH1-1, MDH1-3, MDM10, MED11, MED22, MED3, MEP1, MET18, MET8, MID1, MIF2, MLH1, MLS1, MNN1, MNN12, MNN13, MNN21, MNN24, MNS1,
MNT1, MNT3, MNT4, MOH1, MON2, MPT5, MRF1, MRP8, MRV8, MSB2, MSN4, MSO1, MTLA2, MTLALPHA2, MUC1, MUM2, MUQ1, MYO5, NAD1, NAD2, NAD4, NAD6, NAG6, NAT2, NBP2,
NCR1, NGT1, NIF3, NIT3, NPR1, NTH1, OBPA, OFR1, OPI3, OPT1, OPT2, OPT3, OPT4, OPT6, OSH3, OSM2, OST1, OXR1, OYE22, OYE32, PAD1, PBR1, PCD1, PCK1, PCL5,
PCL7, PDC11, PDC12, PDK2, PDR16, PEP12, PEP3, PEX11, PEX12, PEX17, PEX22, PEX5, PEX6, PEX8, PFK1, PFY1, PGA1, PGA10, PGA11, PGA13, PGA15, PGA17, PGA18, PGA23, PGA31,
PGA41, PGA43, PGA44, PGA48, PGA52, PGA56, PGA58, PGA61, PGA62, PGA7, PGI1, PGK1, PGM2, PHB1, PHB2, PHO114, PHO13, PHO15, PHO85, PIKA, PIL1, PIN3, PIR1, PKH2, PLB1,
PLB2, PLB3, PLB4.5, PLB5, PLC1, PLC2, PMM1, PNC1, PNG2, PNP1, POB3, POT1, POT1-2, POX1, POX1-3, PPS1, PRB1, PRC2, PRC3, PRD1, PRN1, PRN2, PRN3, PRN4, PRP13,
PSD2, PST1, PST2, PST3, PTC1, PTC6, PTP2, PTR2, PUT4, PXA1, PXA2, QDR3, RAD32, RAD57, RAD7, RAS2, RAV2, RBD1, RBK1, RBR2, RBR3, RBT1, RBT4, RBT5, RCT1,
RDN18, RDN25, RDN58, RGA2, RGD1, RGS2, RHB1, RHD3, RHO2, RHR2, RIB3, RIB5, RIC1, RIM11, RIM15, RIM9, RKI1, RME1, RNH1, RNR22, RNY11, ROD1, ROT1, RPN6, RPR1,
RRD1, RRNL, RRNS, RSR1, RTA3, RTA4, RTS1, RTT101, RVS161, RVS162, RVS167, SAC1, SAC6, SAM37, SAM51, SAP1, SAP10, SAP3, SAP7, SAP8, SAP9, SAP98, SAP99, SAS3, SCP1,
SDS24, SEC1, SEC13, SEC14, SEC18, SEC22, SEC24, SEC5, SEC6, SEC61, SEC9, SEH1, SFC1, SFT1, SGA1, SIP5, SKN2, SKP1, SLA2, SLC1, KER1, SLR1, SLY41, SMP2, SNF4,
SNL1, SNR6, SNX4, SOD1, SOD2, SOD4, SOD6, SOL3, SOU1, SOU2, SPC2, SPC3, SPO72, SPS20, SPT23, SRB8, SRO77, SRT1, SRV2, SSH1, SSN8, SSP96, SSR1, STB3, STE18,
STE23, STE4, STE50, STF2, STN1, STP1, STT4, STV1, SUA72, SWI4, SYG1, TAF4, TAL1, TAR1, TDH3, TEP1, TES15, TFB3, TFS1, TGL99, THI13, THI20, THI6, TIM9, TIP20,
TKL1, TOA2, TPD3, TPI1, TPK2, TPO2, TPO3, TPS1, TPS2, TPS3, TRP1, TRP99, TRS20, TRX1, TTR1, TUS1, UBC8, UBI4, UFE1, UGA2, UGA32, VAM3, VMA13, VMA22, VMA5,
VMA7, VPH1, VPS13, VPS15, VPS20, VPS21, VPS22, VPS28, VPS34, VPS35, VPS36, VPS41, VPS70, WAR1, WH11, WOR1, WOR3, WSC2, WSC4, XKS1, XOG1, XYL2, YAK1, YCF1, YCP4,
YDC1, YHB4, YIM1, YMX6, YPT52, YPT72, YSA1, ZCF10, ZCF14, ZCF16, ZCF18, ZCF24, ZCF26, ZCF29, ZCF31, ZCF38, ZCF39, ZCF5, ZCF6, ZFU2, ZRT101, ZWF1, tG(GCC)4, tG(GCC)5, tL(AAG)1

RNA-seq analysis - TF Over-expression vs WT (indirect evidence; PMID 36004328). Strain CEC5348. Condition: Grown overnight in YPD medium and diluted in fresh YPD medium to OD600 of 0.1 and grown for 4 h upon induction at 30°C. Transcription factor gene overexpression. Genes positively regulated (1164):
AAP1, ABP140, ABP2, ABZ1, ACF2, ADH3, AFG3, AGM1, ALS1, AMN1, AMO1, APM1, APN2, ARC1, ARG11, ARG3, ARO10, ARV1, ASG7, ASH1, ASH2, ATO6, ATO9, ATS1, BAS1,
BGL22, BMS1, BMT7, BRG1, BTA1, BUD2, BUD21, BUD22, BUD31, BUR2, C1_00100C_A, C1_00270W_A, C1_00320W_A, NAA25, C1_00540C_A, C1_00880W_A, C1_01040W_A, C1_01150C_A, C1_01180C_A, C1_01250W_A, C1_01510W_A, C1_01680C_A, C1_01840C_A, C1_01860W_A, C1_02030C_A,
C1_02210W_A, C1_02220C_A, C1_02290C_A, C1_02450C_A, MNN43, C1_02690C_A, PMP5, C1_02890C_A, C1_02940C_A, C1_02960C_A, C1_03040W_A, C1_03260W_A, C1_03280W_A, C1_03470C_A, C1_03660W_A, C1_03790C_A, C1_03870C_A, CIS308, IFD1, C1_04040C_A, C1_04270C_A, C1_04350C_A, C1_04440W_A, C1_04510W_A, C1_04600C_A,
C1_04620W_A, C1_04800C_A, C1_04930C_A, C1_04970W_A, C1_05230W_A, C1_05250W_A, C1_05270C_A, C1_05320C_A, C1_05330C_A, C1_05360C_A, C1_05400C_A, C1_05450W_A, C1_05520W_A, C1_05690C_A, C1_05830W_A, C1_05920W_A, C1_06000W_A, C1_06120C_A, C1_06160W_A, C1_06190C_A, C1_06430C_A, C1_06540C_A, NAA20, C1_06720C_A, C1_06770W_A,
C1_06860W_A, C1_06910C_A, C1_06980C_A, C1_07150W_A, C1_07530W_A, C1_07610C_A, C1_07650W_A, C1_07790C_A, C1_07850C_A, C1_07940W_A, C1_07950C_A, C1_08040W_A, C1_08140W_A, C1_08520C_A, C1_08830C_A, C1_08890C_A, C1_08900W_A, C1_08920W_A, C1_08970W_A, C1_09040C_A, C1_09390W_A, C1_09540W_A, C1_09700W_A, C1_09820C_A, C1_09930W_A,
C1_09940W_A, C1_10110W_A, C1_10140C_A, C1_10200C_A, C1_10240C_A, C1_10250C_A, C1_10440W_A, C1_10510W_A, C1_10580C_A, C1_10810W_A, C1_10850W_A, C1_10880W_A, C1_10970W_A, C1_10980W_A, C1_11000C_A, C1_11020W_A, C1_11050W_A, C1_11140W_A, C1_11290W_A, C1_11410C_A, C1_11530C_A, C1_11570W_A, C1_11610C_A, YSF3, CIS312,
C1_11770C_A, C1_11800C_A, C1_11880W_A, C1_11900C_A, C1_12000C_A, C1_12280C_A, C1_12350W_A, C1_12610W_A, C1_12720C_A, C1_12750C_A, C1_12910W_A, C1_13040C_A, C1_13100W_A, C1_13180W_A, C1_13290W_A, C1_13370W_A, C1_13720W_A, C1_13750C_A, C1_13820C_A, C1_14030W_A, C1_14160W_A, C1_14180W_A, C1_14530W_A, C1_14560C_A, C1_14580C_A,
C2_00090W_A, C2_00180C_A, C2_00220C_A, C2_00230W_A, C2_00290W_A, C2_00310W_A, C2_00550W_A, C2_00750W_A, C2_00860C_A, C2_00920W_A, C2_01050W_A, C2_01060C_A, C2_01160W_A, C2_01260W_A, C2_01500W_A, C2_01540W_A, C2_01630W_A, C2_01650W_A, C2_01730W_A, C2_01800W_A, C2_01870C_A, C2_01960C_A, C2_02220C_A, C2_02230C_A, C2_02270C_A,
C2_02290C_A, C2_02330W_A, C2_02390W_A, C2_02420C_A, C2_02530W_A, C2_02550C_A, C2_02570W_A, C2_02580W_A, C2_02650C_A, C2_02660W_A, C2_02710C_A, C2_02750C_A, C2_02790C_A, C2_03000C_A, C2_03110W_A, C2_03150C_A, C2_03450W_A, C2_03550C_A, C2_03580W_A, C2_03630W_A, MNN41, C2_03950W_A, C2_04000C_A, C2_04090W_A, C2_04110W_A,
C2_04120C_A, C2_04180C_A, C2_04340C_A, TIF33, C2_04430W_A, C2_04480W_A, C2_04570W_A, C2_04670W_A, C2_04820W_A, C2_04960C_A, C2_05080C_A, C2_05130W_A, C2_05160C_A, C2_05220C_A, C2_05490W_A, C2_05520W_A, C2_05750W_A, C2_05830C_A, C2_05840W_A, C2_05870W_A, C2_05960C_A, C2_06120C_A, C2_06140C_A, C2_06270W_A, C2_06280C_A,
C2_06440C_A, C2_06480W_A, CIS302, C2_06560W_A, C2_06570C_A, C2_06610C_A, C2_06710W_A, C2_06850W_A, C2_06930C_A, C2_06950C_A, C2_06980W_A, C2_06990W_A, C2_07000W_A, C2_07020C_A, C2_07180W_A, C2_07240C_A, C2_07250C_A, C2_07280W_A, C2_07410W_A, C2_07430C_A, C2_07530C_A, C2_07580W_A, C2_07620W_A, C2_07680W_A, C2_07700C_A,
C2_07710W_A, C2_07760W_A, C2_07790C_A, C2_07840W_A, C2_07870C_A, C2_08030W_A, C2_08090W_A, C2_08350C_A, C2_08400C_A, C2_08660C_A, C2_08770C_A, C2_08840W_A, FPK1, IRF1, C2_08960C_A, C2_09240C_A, C2_09280C_A, C2_09340W_A, PPR11, C2_09500W_A, C2_09510C_A, C2_09540W_A, C2_09620W_A, C2_09660W_A, C2_09760W_A,
C2_09820W_A, C2_09850C_A, C2_10000C_A, C2_10070W_A, PPR7, C2_10130W_A, ECS1, C2_10300C_A, C2_10320C_A, C2_10650W_A, C2_10730W_A, C2_10800W_A, C2_10810W_A, C3_00100W_A, C3_00120W_A, C3_00140W_A, C3_00150W_A, C3_00190W_A, C3_00230C_A, C3_00300W_A, C3_00340W_A, C3_00360W_A, C3_00400C_A, C3_00410C_A, C3_00530C_A,
C3_00610W_A, C3_00660W_A, C3_00840C_A, C3_00990C_A, C3_01020W_A, C3_01230C_A, C3_01430W_A, C3_01520C_A, C3_01620W_A, C3_01660W_A, C3_01670W_A, C3_01850W_A, C3_01900C_A, C3_01950C_A, C3_02010C_A, C3_02020W_A, C3_02040C_A, C3_02060W_A, C3_02210C_A, PET111, C3_02570W_A, C3_02840W_A, C3_02850C_A, C3_02870C_A, C3_02910W_A,
C3_02930W_A, C3_02980C_A, C3_03020W_A, C3_03070W_A, C3_03160C_A, C3_03190C_A, C3_03200C_A, C3_03210W_A, C3_03310C_A, C3_03430C_A, C3_03440C_A, C3_03470W_A, C3_03530W_A, PHB12, C3_03780W_A, C3_03980C_A, C3_04230W_A, C3_04440C_A, C3_04510W_A, C3_04720C_A, C3_04730C_A, C3_04840C_A, C3_04870W_A, C3_05080W_A, C3_05120C_A,
C3_05840W_A, C3_05950W_A, C3_05990C_A, C3_06040W_A, C3_06160C_A, C3_06260C_A, C3_06370C_A, C3_06420C_A, C3_06530W_A, C3_06540C_A, C3_06660C_A, C3_06730W_A, C3_06740W_A, C3_06810W_A, C3_06830C_A, IML3, C3_06940W_A, C3_06950W_A, C3_06970W_A, C3_07100C_A, C3_07240W_A, C3_07330W_A, C3_07390C_A, C3_07400W_A, C3_07430W_A,
C3_07450C_A, EVP1, C3_07600W_A, C3_07650C_A, C3_07670W_A, C3_07800C_A, C3_07840C_A, C3_07900C_A, C3_07930C_A, C3_07940W_A, C4_00030C_A, C4_00060W_A, C4_00080C_A, C4_00190W_A, C4_00230W_A, C4_00250W_A, C4_00290C_A, C4_00490W_A, C4_00530C_A, C4_00660W_A, C4_00690C_A, C4_00810C_A, C4_00820W_A, C4_00880W_A, C4_01120C_A,
C4_01310W_A, C4_01500W_A, C4_01930C_A, C4_02150C_A, C4_02170C_A, C4_02260C_A, C4_02420C_A, C4_02510W_A, C4_02660W_A, C4_02670W_A, C4_02720C_A, C4_02820W_A, C4_02850W_A, C4_03140C_A, C4_03170W_A, C4_03190W_A, C4_03320W_A, CPD2, C4_03410W_A, C4_03460C_A, C4_03730C_A, C4_03770W_A, C4_03780C_A, C4_03920W_A, C4_03930C_A,
C4_03950C_A, C4_04040W_A, C4_04190C_A, C4_04200C_A, C4_04270W_A, C4_04500C_A, C4_04520W_A, C4_04810C_A, C4_04820C_A, C4_04930C_A, C4_05010W_A, C4_05200C_A, C4_05230C_A, C4_05260W_A, C4_05310W_A, C4_05640C_A, C4_05800C_A, C4_06090C_A, C4_06150C_A, C4_06160W_A, C4_06210C_A, C4_06360C_A, C4_06790W_A, C4_06840W_A, C4_06860C_A,
C4_07000W_A, C4_07020C_A, C4_07040W_A, C4_07150W_A, C4_07160W_A, C4_07170C_A, C4_07220C_A, C5_00030W_A, C5_00060C_A, C5_00120W_A, C5_00130C_A, C5_00160W_A, C5_00170W_A, C5_00230C_A, C5_00250C_A, C5_00260W_A, C5_00310C_A, C5_00380W_A, C5_00510W_A, C5_00530W_A, C5_00600C_A, C5_00810C_A, C5_00920W_A, C5_01110W_A, C5_01190W_A,
C5_01300C_A, C5_01430C_A, C5_01550C_A, C5_01560C_A, C5_01610W_A, C5_01730W_A, C5_01900C_A, C5_01990W_A, C5_02110W_A, C5_02130W_A, C5_02190C_A, C5_02200W_A, C5_02310C_A, C5_02330W_A, C5_02410C_A, C5_02590C_A, C5_02800C_A, C5_02820C_A, C5_02990W_A, C5_03410C_A, C5_03430W_A, C5_03460C_A, C5_03530C_A, C5_03630C_A, C5_03710C_A,
C5_03730W_A, C5_03770C_A, C5_03810C_A, C5_03880C_A, CSU52, C5_03920C_A, C5_04010C_A, C5_04140W_A, C5_04150C_A, C5_04290C_A, C5_04350C_A, C5_04420W_A, C5_04480C_A, C5_04690C_A, C5_04790C_A, C5_04840C_A, C5_04850W_A, C5_04860C_A, C5_04900C_A, C5_04910W_A, C5_04980W_A, C5_05240C_A, C5_05340W_A, C6_00090W_A, RHT1,
C6_00170C_A, C6_00180C_A, C6_00210W_A, C6_00230W_A, OCT1, C6_00520W_A, C6_00550W_A, C6_00630W_A, C6_00690W_A, C6_00730W_A, C6_01040C_A, C6_01090C_A, C6_01120C_A, C6_01130W_A, C6_01350W_A, C6_01360W_A, C6_01380C_A, C6_01400W_A, C6_01520W_A, GBU1, C6_01810W_A, C6_02090C_A, C6_02110W_A, C6_02210W_A, C6_02290C_A,
C6_02350C_A, C6_02370C_A, C6_02410W_A, C6_02430W_A, C6_02480W_A, C6_02550W_A, C6_02580W_A, C6_02620C_A, C6_02650C_A, C6_02900C_A, C6_02950C_A, C6_03090W_A, C6_03150C_A, C6_03280W_A, C6_03310W_A, C6_03330C_A, C6_03440W_A, C6_03570W_A, C6_03740W_A, C6_03880W_A, C6_04070C_A, C6_04150W_A, C6_04230W_A, C6_04240W_A, C6_04260C_A,
C6_04320C_A, C6_04400W_A, C6_04450W_A, C6_04510C_A, C6_04530C_A, C7_00040C_A, C7_00130W_A, C7_00160C_A, C7_00330C_A, C7_00380W_A, C7_00410C_A, C7_00420C_A, C7_00430W_A, C7_00460W_A, C7_00500W_A, GDA100, C7_00910C_A, C7_01000C_A, C7_01010W_A, C7_01020C_A, C7_01150W_A, C7_01270C_A, C7_01350C_A, QCE1, C7_01570C_A,
C7_01690W_A, C7_01880C_A, C7_02000C_A, C7_02090C_A, C7_02130W_A, C7_02210W_A, C7_02290W_A, C7_02340C_A, C7_02360W_A, C7_02520W_A, C7_02560W_A, C7_02920W_A, C7_03040W_A, C7_03150W_A, C7_03350C_A, C7_03500W_A, C7_03550C_A, C7_03590C_A, C7_03760W_A, C7_03850W_A, C7_03880C_A, C7_03990C_A, C7_04160W_A, C7_04310C_A, C7_04320W_A,
CCN1, CCT8, CCW14, CDC13, CDC6, CDR11, CFL11, CFL4, CFL5, CHK1, CIC1, CIS2, CKS1, CNS1, COX11, CRH12, CR_00010C_A, CR_00220W_A, CR_00380W_A, CR_00470W_A, CR_00490W_A, CR_00530W_A, CR_00570W_A, VHR1, CR_00650W_A,
CR_00720W_A, CR_00810W_A, CR_00840C_A, CR_01080W_A, CR_01340W_A, CR_01410C_A, GPI15, CR_01510C_A, CR_01530C_A, CR_01630C_A, ACU1, CR_01810C_A, BIO4, CR_02440W_A, CR_02550C_A, CR_02570C_A, CR_02780W_A, CR_02880W_A, CR_02890C_A, CR_03080C_A, CR_03110W_A, CR_03180W_A, VHT1, CR_03300C_A, CR_03350C_A,
CR_03360W_A, CR_03400W_A, CR_03440W_A, CR_03480W_A, CR_03510W_A, CR_03660C_A, CR_04110W_A, CR_04220C_A, RON1, CR_04560C_A, CR_04580W_A, CR_04610C_A, CR_04680C_A, CR_04770C_A, CR_04820W_A, CR_04970C_A, CR_05160C_A, CR_05360C_A, CR_05450C_A, CR_05460W_A, CR_05640C_A, CR_05970C_A, CR_06030C_A, CR_06100C_A, CR_06500C_A,
CR_06510W_A, CR_06650C_A, CR_06770C_A, CR_06790C_A, CR_06870C_A, ORC5, CR_07030C_A, CR_07220C_A, CR_07310W_A, CR_07460C_A, CR_07470W_A, SMB1, FUN30, CR_07820W_A, CR_07940W_A, CR_08080W_A, CR_08110W_A, CR_08140W_A, CR_08280W_A, CR_08310C_A, CR_08380C_A, CR_08400C_A, CR_08580C_A, CR_08620C_A, CR_08740W_A,
CR_08940W_A, CR_09060W_A, CR_09140C_A, CR_09350C_A, CR_09660W_A, CR_09700W_A, CR_09800C_A, CR_09940W_A, CR_10170C_A, CR_10190C_A, CR_10260W_A, CR_10310W_A, CR_10380C_A, CR_10390W_A, CR_10410C_A, CR_10440W_A, CR_10470C_A, CR_10510W_A, VPS3, CR_10640W_A, CR_10730C_A, CR_10750C_A, CR_10770W_A, SMD1, CR_10830C_A,
CSP2, CST5, CTA2, CTA24, CTA26, CTA8, CWC22, CYC3, CYT2, CZF1, DAD3, DAL1, DAL4, DAL8, DAM1, DBF4, DBP3, DBP8, DBR1, DCC1, DCK1, DEM1, DFG10, DFR1, DIP2,
DIT1, DLH1, DOT4, DUR3, DUR32, DUR35, DUR4, ECM1, ECM18, EFH1, ELP3, ENP1, ERB1, ERV1, EST1, FAR1, FAV2, FCY24, FET99, FGR10, FGR12, FGR15, FGR22, FGR24, FGR3,
FGR46, FIG1, FRE10, FRE3, FRP1, FRP5, FUR4, FYV5, GAL102, GIG1, GIR2, GIT1, GLG2, GPT1, GPX1, GRE2, GRF10, GRX1, GSL1, GST3, GTR1, GTT12, HAK1, HBR1, HBR3,
HCA4, HFL2, HGC1, HGT1, HGT10, HGT20, HGT9, HIS3, HIT1, HMX1, BIO5, HOL2, HSP12, HSP30, HST3, HST6, HSX11, HTS1, HUT1, HYS2, IDH1, IFA14, IFD3, IFE1, IFF11,
IFF3, IFF5, IFF9, IFG3, IFM1, IME2, IMG2, INP51, IPK1, ISY1, JEN1, JIP5, KAR4, KAR9, KGD2, KNS1, KRE1, KRE62, KRR1, KTI12, LAS1, LEA1, LHP1, LIP1, LIP3,
LIP4, LIP5, LIP8, LIP9, LYS143, LYS22, MAC1, MAK16, MAS2, MCM3, MCU1, MDL2, MDR1, MEC3, MED5, MEF2, MEP2, MET14, MET8, MFA1, MGE1, MIA40, MIM1, MLH3, MNN1,
MNN12, MNN13, MNN15, MNN45, MNT3, MOB1, C5_01700W_A, MRP17, MRPL3, MRPL40, MRPL6, MRPL8, MRR1, MRR2, MSH2, MSM1, MSS116, MST1, MSU1, MSW1, MTG1, MTG2, MTLALPHA1, MUM2, NAT2,
NCE103, NGT1, NOC2, NOC4, NOP14, NOP15, NOP4, NOP6, NSA1, NSA2, NUP84, OAC1, OPT4, OPT6, OPY2, ORF298, PAM16, PAM18, PDC2, PDR17, PEA2, PEL1, PES1, PET127, PGA11,
PGA13, PGA15, PGA17, PGA19, PGA25, PGA30, PGA42, PGA43, PGA49, PGA5, PGA60, PGA61, PGA7, PHB1, PHO100, PHO112, PHO113, PHO13, PHO8, PHO89, PHR3, PIF1, PIN3, PIR32, PLB2,
PLB4.5, PLC2, PMS1, POL5, POL93, POP4, PPG1, PPS1, PPT1, PRA1, PRC2, PRO2, PRP22, PRP42, PRR2, PRS, PRS5, PRY1, PSO2, PST2, PTH2, PUS7, PUT4, PWP1, PWP2,
PZF1, RAD10, RAD54, RAD57, RBR2, RBT1, RBT5, RCA1, RCL1, REI1, RFX2, RIM2, RIX7, RLM1, RME1, RMS1, RMT2, RNR3, RNY11, RPA12, RPA34, RPF1, RPL7, RPP1, RPR2,
RRD1, RRN11, RRP42, RRP6, RRP8, RSM22, RTA3, RTA4, SAM35, SAM50, SAP10, SAP2, SAP3, SAP30, SAP7, SAS10, SCW4, SDA1, SDH4, SEC6, SEF1, SEF2, SET6, SFU1, SKN2,
SLF1, SMI1B, SNO1, SOD3, SOD4, SOD6, SOF1, SOU1, SOU2, SPB1, SPE2, SPO1, SPO22, SPO75, SPP1, SPR3, SPS20, SRP40, SSF1, SSK1, SSU1, SSU81, STE2, STE3, STE4,
STE50, SUV3, SWD1, TAC1, TAR1, TAZ1, TEL1, TERT, THI20, THI4, TIF35, TIM44, TIM54, TIM8, TLO1, TLO10, TLO11, TLO13, TLO16, TLO34, TLO5, TLO7, TLO8, TLO9, TPO2,
TRM1, TRP1, TRY6, TSR2, UBA2, UBC15, UGA1, UGA32, UGA6, UGT51C1, UME6, UME7, URA3, USO5, VPS33, WAR1, WOR1, WOR3, WSC2, XOG1, XUT1, YAE1, YEA4, YHB4, YHM1,
YMC2, YTM1, YVH1, ZCF17, ZCF23, ZCF26, ZCF31, ZCF9, ZFU2, ZRT101, tH(GUG)1, tL(UAA)3, tL(UAA)4, tT(AGU)4

RNA-seq analysis - WT vs TF Deletion (indirect evidence; PMID 36004328). Strain CEC4664. Condition: Grown overnight in YPD medium and diluted in fresh YPD medium to OD600 of 0.1 and grown for 4 h at 30°C. Transcription factor gene deletion. Genes positively regulated (1502):
AAT1, AAT21, AAT22, ABG1, ABP1, ACE2, ACF2, ACO2, ACT1, ADE1, ADE12, ADE13, ADE17, ADE2, ADE5,7, ADE6, ADH1, ADH5, ADK1, ADO1, AGC1, AGE3, AGM1, AGO1, AHP1,
AKR1, ALG6, ALO1, ALP1, ALS9, ALT1, AMS1, ANB1, ANT1, APA2, APE2, APE3, APL4, APM1, APT1, AQY1, ARA1, ARC18, ARC19, ARC35, ARC40, ARD, ARE2, ARF1, ARF2,
ARF3, ARG1, ARG2, ARG3, ARG4, ARG5,6, ARG8, ARG83, ARO1, ARO10, ARO2, ARO3, ARO4, ARO8, ARP1, ARP3, ARP4, ARP9, ASF1, ASG1, ASK1, ASN1, ASR2, ATC1, ATF1,
ATM1, ATO2, ATO6, ATP7, ATX1, AVT4, AVT7, AXL1, AYR2, BAT21, BAT22, BBC1, BCY1, BFA1, BIG1, BLP1, BMH1, BMT4, BMT8, BPH1, BRN1, BUB3, BUD2, BUD7, BUL1,
BUL4, BZZ1, C1_00210C_A, C1_00270W_A, NAA25, C1_00420W_A, C1_00520W_A, C1_00820W_A, C1_00860W_A, GEM1, KRP1, C1_01220C_A, C1_01250W_A, C1_01490W_A, C1_01530C_A, C1_01750W_A, C1_01890C_A, C1_01930W_A, C1_01950C_A, C1_02020W_A, C1_02040C_A, C1_02060W_A, C1_02100W_A, C1_02160W_A, C1_02220C_A,
C1_02310C_A, C1_02380C_A, C1_02410C_A, PMP5, RSC2, C1_02780W_A, C1_02960C_A, C1_02970W_A, C1_03120W_A, C1_03150C_A, ARP7, C1_03410W_A, C1_03430W_A, SIP3, C1_03490W_A, C1_03510C_A, C1_03690W_A, C1_03720C_A, C1_03750W_A, C1_03950C_A, IFD1, C1_04110W_A, C1_04150C_A, C1_04180W_A, C1_04200C_A,
C1_04280C_A, C1_04460C_A, C1_04470C_A, C1_04580C_A, REC8, C1_04700C_A, C1_04790W_A, C1_04910C_A, C1_05010C_A, C1_05120W_A, C1_05160C_A, C1_05390C_A, C1_05540C_A, C1_05670W_A, C1_05900W_A, C1_05990C_A, C1_06000W_A, C1_06360W_A, C1_06560W_A, C1_06590C_A, NAA20, C1_06660W_A, C1_06700W_A, C1_06830W_A, C1_06840C_A,
C1_06860W_A, C1_06870C_A, C1_06920C_A, C1_07440W_A, C1_07590C_A, C1_07690C_A, C1_07810C_A, C1_07820W_A, C1_07840W_A, OSH2, C1_08240C_A, C1_08340C_A, C1_08350C_A, C1_08470W_A, C1_08490W_A, C1_08530W_A, C1_08730W_A, C1_08780W_A, C1_08800W_A, C1_09000W_A, C1_09060C_A, C1_09240C_A, C1_09300C_A, C1_09440W_A, C1_09470C_A,
C1_09610W_A, RFA3, C1_10060C_A, C1_10090C_A, C1_10190W_A, C1_10240C_A, C1_10320W_A, C1_10410W_A, C1_10420C_A, GPC1, TCB1, C1_10820C_A, C1_10890C_A, C1_11010C_A, C1_11120C_A, C1_11140W_A, C1_11200W_A, C1_11250W_A, C1_11270W_A, C1_11280W_A, C1_11300C_A, C1_11580W_A, C1_11610C_A, C1_11620W_A, C1_11670W_A,
C1_11760C_A, C1_11800C_A, C1_11850W_A, C1_11860W_A, C1_11920W_A, C1_11950W_A, C1_12430W_A, C1_12480W_A, C1_12580W_A, C1_12660W_A, C1_12830C_A, C1_12880C_A, C1_12920C_A, C1_13240W_A, C1_13260W_A, C1_13270W_A, CGA1, C1_13650C_A, ZMS1, APL1, C1_14060W_A, C1_14170W_A, C1_14180W_A, C1_14190C_A, RSC8,
C1_14320C_A, C1_14350W_A, C2_00270C_A, C2_00390C_A, C2_00510W_A, C2_00740C_A, C2_00770W_A, C2_01230W_A, C2_01250W_A, C2_01260W_A, C2_01310W_A, C2_01340W_A, C2_01420C_A, C2_01450C_A, C2_01530C_A, C2_01540W_A, C2_01660C_A, C2_01730W_A, C2_01860C_A, C2_01900C_A, C2_01910W_A, ZRT3, C2_02260W_A, C2_02280W_A, C2_02410W_A,
C2_02420C_A, C2_02580W_A, SDH8, BNA32, C2_02660W_A, C2_02670C_A, C2_02700C_A, C2_02930C_A, BNA31, C2_02960C_A, C2_03020C_A, C2_03140C_A, C2_03150C_A, C2_03170W_A, C2_03260W_A, C2_03290W_A, C2_03450W_A, C2_03550C_A, C2_03780C_A, C2_03800C_A, C2_03970W_A, C2_04130W_A, RIM111, C2_04300C_A, C2_04320W_A,
C2_04340C_A, C2_04380C_A, CIS303, C2_04400W_A, C2_04670W_A, C2_04850C_A, C2_05290C_A, C2_05820W_A, C2_05910W_A, C2_06030W_A, C2_06040C_A, PPX1, C2_06280C_A, C2_06570C_A, SKY2, C2_06620W_A, C2_06630C_A, C2_06710W_A, C2_06760C_A, C2_06770W_A, C2_06800C_A, HSH49, ZTA1, SNF12, C2_07140W_A,
C2_07270W_A, C2_07290W_A, C2_07420W_A, C2_07440C_A, C2_07580W_A, C2_07620W_A, C2_07630C_A, C2_07640W_A, C2_07650C_A, C2_07760W_A, C2_07860W_A, C2_07870C_A, C2_08160C_A, C2_08200W_A, C2_08380C_A, C2_08390W_A, C2_08510W_A, C2_08620W_A, C2_08660C_A, C2_08690C_A, C2_08720W_A, C2_08740W_A, C2_08850C_A, FPK1, C2_08900W_A,
C2_09040W_A, C2_09050C_A, C2_09070C_A, C2_09180W_A, C2_09280C_A, C2_09560C_A, C2_09590C_A, C2_09600C_A, C2_09680W_A, C2_09710C_A, C2_09760W_A, C2_09870W_A, C2_09910C_A, C2_09960W_A, C2_09970C_A, C2_09980W_A, C2_10050W_A, C2_10060C_A, C2_10200W_A, C2_10470C_A, MIG2, C2_10630W_A, C2_10680W_A, C3_00630W_A, EIS1,
C3_01100W_A, C3_01140W_A, C3_01280W_A, C3_01420C_A, C3_01540W_A, C3_01620W_A, C3_01680C_A, C3_01690W_A, C3_01720C_A, C3_01780C_A, PAL1, PMP3, C3_01940C_A, C3_02140C_A, C3_02340W_A, STH1, C3_02850C_A, C3_02920W_A, C3_03080W_A, C3_03230C_A, C3_03330C_A, C3_03340C_A, C3_03370C_A, C3_03380W_A, C3_03410C_A,
C3_03440C_A, C3_03510C_A, C3_03670W_A, C3_03680W_A, C3_03690W_A, C3_03760W_A, C3_03920W_A, C3_03930W_A, C3_04130W_A, C3_04590W_A, C3_04650W_A, C3_04810C_A, C3_04840C_A, NUS1, C3_04970C_A, C3_05060W_A, C3_05080W_A, C3_05090C_A, C3_05290C_A, C3_05300C_A, C3_05330C_A, C3_05360C_A, C3_05400C_A, C3_05550C_A, C3_05900W_A,
HAL3, C3_06140W_A, C3_06280W_A, C3_06290W_A, C3_06490W_A, C3_06520C_A, C3_06560W_A, C3_06700C_A, C3_06750W_A, TAF12, C3_06860C_A, C3_06920W_A, C3_07030C_A, C3_07110W_A, C3_07330W_A, C3_07350W_A, C3_07430W_A, C3_07460W_A, PRP19, C3_07490W_A, C3_07550C_A, VMA6, C4_00050W_A, C4_00170W_A, C4_00190W_A,
C4_00210W_A, C4_00420C_A, C4_00500W_A, C4_00580W_A, C4_00680W_A, C4_00700C_A, C4_00840W_A, C4_01310W_A, C4_01510W_A, C4_01730C_A, C4_01760W_A, C4_01780C_A, C4_01800W_A, C4_01830C_A, C4_01840C_A, C4_01910W_A, C4_01970W_A, C4_02080W_A, GPI14, C4_02110W_A, C4_02160C_A, C4_02400C_A, C4_02420C_A, C4_02460W_A, C4_02620C_A,
C4_02720C_A, C4_02860W_A, C4_03000C_A, C4_03050C_A, C4_03370C_A, C4_03560W_A, C4_03600C_A, C4_03700W_A, C4_03810W_A, C4_03920W_A, C4_03950C_A, C4_03960W_A, C4_04230W_A, C4_04250W_A, C4_04360W_A, C4_04800W_A, C4_04860W_A, C4_04950W_A, C4_04970C_A, C4_04990C_A, C4_05080C_A, C4_05220C_A, C4_05310W_A, C4_05340W_A, C4_05380C_A,
C4_05390W_A, C4_05440C_A, C4_05590W_A, SEG1, C4_05730W_A, C4_05800C_A, C4_05810W_A, MZT1, NUM11, C4_06220C_A, C4_06370C_A, C4_06440C_A, C4_06670W_A, C4_06710W_A, C4_06730C_A, C4_06740C_A, C4_06810C_A, C4_06940C_A, C4_07040W_A, C4_07200C_A, C5_00380W_A, C5_00390C_A, C5_00760W_A, C5_00790C_A, C5_00800C_A,
C5_00840W_A, C5_01000C_A, C5_01090C_A, C5_01220W_A, C5_01230C_A, C5_01290C_A, C5_01300C_A, C5_01410C_A, INP54, C5_01960C_A, C5_02110W_A, C5_02310C_A, SRG1, C5_02400W_A, BUD32, C5_02510C_A, C5_02520W_A, C5_02560C_A, C5_02580W_A, C5_02640W_A, C5_02680W_A, C5_02690W_A, HIR2, C5_02810W_A, C5_02850W_A,
RUT1, C5_03100C_A, C5_03120W_A, C5_03150W_A, C5_03370C_A, C5_03450W_A, C5_03460C_A, C5_03490C_A, C5_03560W_A, C5_03570W_A, C5_03740W_A, C5_03810C_A, C5_03870C_A, C5_03940C_A, C5_03960W_A, C5_03970W_A, C5_04150C_A, C5_04170W_A, C5_04260W_A, C5_04300C_A, C5_04360C_A, C5_04410C_A, C5_04470C_A, C5_04540C_A, C5_04550W_A,
